BioModels BIOMD0000000568: Mueller2015 - Hepatocyte proliferation, T160 phosphorylation of CDK2

Organism: Mus musculus
Publication: PMID 26148348, PMID 25771250
Annotated as: DOID:409, GO:0072574

Mueller2015 - Hepatocyte proliferation, T160 phosphorylation of CDK2
This model is described in the article:
T160-phosphorylated CDK2 defines threshold for HGF-dependent proliferation in primary hepatocytes.
Mueller S, Huard J, Waldow K, Huang X, D'Alessandro LA, Bohl S, Börner K, Grimm D, Klamt S, Klingmüller U, Schilling M.
Mol. Syst. Biol. 2015; 11(3): 795
Abstract:
Liver regeneration is a tightly controlled process mainly achieved by proliferation of usually quiescent hepatocytes. The specific molecular mechanisms ensuring cell division only in response to proliferative signals such as hepatocyte growth factor (HGF) are not fully understood. Here, we combined quantitative time-resolved analysis of primary mouse hepatocyte proliferation at the single cell and at the population level with mathematical modeling. We showed that numerous G1/S transition components are activated upon hepatocyte isolation whereas DNA replication only occurs upon additional HGF stimulation. In response to HGF, Cyclin:CDK complex formation was increased, p21 rather than p27 was regulated, and Rb expression was enhanced. Quantification of protein levels at the restriction point showed an excess of CDK2 over CDK4 and limiting amounts of the transcription factor E2F-1. Analysis with our mathematical model revealed that T160 phosphorylation of CDK2 correlated best with growth factor-dependent proliferation, which we validated experimentally on both the population and the single cell level. In conclusion, we identified CDK2 phosphorylation as a gate-keeping mechanism to maintain hepatocyte quiescence in the absence of HGF.

Compartments: Cytoplasm (size 1) GO:0005737; Nucleus (size 1) GO:0005634

Species
- @cyto::C2E(T160~U,b): symbol S4; in Cytoplasm; initial 0.415; GO:0097134. Cyclin E:CDK2 complex - T160 phosphorylation
- @cyto::C4D1(b): symbol S10; in Cytoplasm; initial 0; GO:0097128. Cyclin D1:CDK4 complex
- @cyto::p21(b): symbol S12; in Cytoplasm; initial 0; UniProt P46414 Cdkn1b. p21 - Cyclin-dependent kinase inhibitor 1
- @cyto::C4D1(b!1).p21(b!1): symbol S19; in Cytoplasm; initial 0; GO:0097128; UniProt P46414 Cdkn1b. Cyclin D1:CDK4:p21 complex
- @cyto::C2E(T160~U,b!1).p21(b!1): symbol S20; in Cytoplasm; initial 0; GO:0097134; UniProt P46414 Cdkn1b. Cyclin E:CDK2:p21 complex - T160 phosphorylation
- HGF: symbol hgf; in Cytoplasm; initial 0; fixed; UniProt Q08048 Hgf. Hepatocyte Growth Factor
- inhp53: in Cytoplasm; initial 0; fixed; UniProt P02340 Tp53. p53 tumor suppressor
- inhERK: symbol inherk; in Cytoplasm; initial 0; fixed; UniProt Q63844 Mapk3. Extracellular-signal-regulated Kinases
- inhAKT: symbol inhakt; in Cytoplasm; initial 0; fixed; UniProt P31750 Akt1. Protein kinase B
- inhc4d1: in Cytoplasm; initial 0; fixed; GO:0097128. Cyclin D1:CDK4 complex
- TotCycECDK2: symbol ObsTotCycECDK2_obs; in Nucleus; initial 0.0996203; fixed; GO:0097134. Cyclin E:CDK2 complex
- TotCDK2T160: symbol ObsTotCDK2T160_obs; in Nucleus; initial 0; fixed; UniProt P97377 Cdk2. CDK2 T160-phosphorylated (Thr160 site)
- TotCycDCDK4: symbol ObsTotCycDCDK4_obs; in Nucleus; initial 0; fixed; GO:0097128. Cyclin D1:CDK4 complex
- TotP21: symbol ObsTotP21_obs; in Nucleus; initial 0.0208052; fixed; UniProt P46414 Cdkn1b. p21 - Cyclin-dependent kinase inhibitor 1
- CDK2P21: symbol ObsCDK2P21_obs; in Nucleus; initial 0.040911; fixed; UniProt P46414 Cdkn1b; UniProt P97377 Cdk2. p21:CDK2 complex
- TotE2F: symbol ObsTotE2F_obs; in Nucleus; initial 0.0337275; fixed; UniProt Q61501 E2f1. E2F-1 - E2F transcription factor
- TotRb: symbol ObsTotRb_obs; in Nucleus; initial 0.1293; fixed; UniProt P13405 Rb1. Retinoblastoma Protein
- PhosRbS788: symbol ObsPhosRbS788_obs; in Nucleus; initial 0; fixed; UniProt P13405 Rb1. Rb S788-phosphorylated (serine 788 site)
- PhosRbS800: symbol ObsPhosRbS800_obs; in Nucleus; initial 0; fixed; UniProt P13405 Rb1. Rb S800/S804-phosphorylated (serine 800 and 804 sites)
- DNAContent: symbol ObsDNAContent_obs; in Nucleus; initial 1; fixed; CHEBI:16991. DNA content
- @nuc::C2E(T160~P,b!1).p21(b!1): symbol S23; in Nucleus; initial 0; GO:0097134; UniProt P46414 Cdkn1b. Cyclin E:CDK2:p21 complex - T160 phosphorylation
- @nuc::C2E(T160~P,b): symbol S18; in Nucleus; initial 0; GO:0097134. Cyclin E:CDK2 complex - T160 phosphorylation
- @nuc::C2E(T160~U,b!1).p21(b!1): symbol S3; in Nucleus; initial 6.2223; GO:0097134; UniProt P46414 Cdkn1b. Cyclin E:CDK2:p21 complex - T160 phosphorylation
- @nuc::C2E(T160~U,b): symbol S13; in Nucleus; initial 0; GO:0097134. Cyclin E:CDK2 complex - T160 phosphorylation
- @nuc::C4D1(b!1).p21(b!1): symbol S24; in Nucleus; initial 0; GO:0097128; UniProt P46414 Cdkn1b. Cyclin D1:CDK4:p21 complex
- @nuc::C4D1(b): symbol S26; in Nucleus; initial 0; GO:0097128. Cyclin D1:CDK4 complex
- @nuc::dnapre(): symbol S5; in Nucleus; initial 1; GO:0036387. Genes contributing to the formation of prereplication complexes.
- @nuc::dnapre1(): symbol S17; in Nucleus; initial 0; GO:0036387. Genes contributing to the formation of prereplication complexes.
- @nuc::dnapre2(): symbol S22; in Nucleus; initial 0; GO:0036387. Genes contributing to the formation of prereplication complexes.
- @nuc::dnapre3(): symbol S25; in Nucleus; initial 0; GO:0036387. Genes contributing to the formation of prereplication complexes.
- @nuc::dnapre4(): symbol S27; in Nucleus; initial 0; GO:0036387. Genes contributing to the formation of prereplication complexes.
- @nuc::e2f(b!1).rb(S788~P,S800~U,b!1): symbol S16; in Nucleus; initial 0; UniProt Q61501 E2f1; UniProt P13405 Rb1. E2F-1: Retinoblastoma Protein complex - S788 and S800 phosphorylation
- @nuc::e2f(b!1).rb(S788~U,S800~U,b!1): symbol S2; in Nucleus; initial 0.0601; UniProt Q61501 E2f1; UniProt P13405 Rb1. E2F-1: Retinoblastoma Protein complex - S788 and S800 phosphorylation
- @nuc::e2f(b): symbol S14; in Nucleus; initial 0; UniProt Q61501 E2f1. E2F-1 - E2F transcription factor
- @nuc::p21(b): symbol S11; in Nucleus; initial 0; UniProt P46414 Cdkn1b. p21 - Cyclin-dependent kinase inhibitor 1
- @nuc::rb(S788~P,S800~P,b): symbol S21; in Nucleus; initial 0; UniProt P13405 Rb1. Retinoblastoma Protein - S788 and S800 phosphorylation
- @nuc::rb(S788~P,S800~U,b): symbol S15; in Nucleus; initial 0; UniProt P13405 Rb1. Retinoblastoma Protein - S788 and S800 phosphorylation
- @nuc::rb(S788~U,S800~U,b): symbol S1; in Nucleus; initial 25.5914; UniProt P13405 Rb1. Retinoblastoma Protein - S788 and S800 phosphorylation
- @nuc::dnapre5(): symbol S28; in Nucleus; initial 0; GO:0036387. Genes contributing to the formation of prereplication complexes.

Reactions
1. reaction_1: (nothing) => @cyto::C4D1(b)
   rate = cell * Function_for_reaction_1_0(cell, ks_c4, tf)
2. reaction_2: (nothing) => @cyto::C2E(T160~U,b)
   modifiers: @nuc::e2f(b), @nuc::e2f(b!1).rb(S788~P,S800~U,b!1)
   rate = cell * Function_for_reaction_2_0(S14, S16, cell, ks_c2e2f, ks_c2myc, tf)
3. reaction_3: @nuc::C2E(T160~U,b!1).p21(b!1) => @nuc::p21(b)
   modifier: @nuc::C2E(T160~U,b!1).p21(b!1)
   rate = Nucleus * Function_for_reaction_3_0(S3, cell, gsk3b, kdeg_c2, kdeg_c2gsk3b)
4. reaction_4: @cyto::C2E(T160~U,b) => (nothing)
   modifier: @cyto::C2E(T160~U,b)
   rate = cell * Function_for_reaction_4_0(S4, cell, gsk3b, kdeg_c2, kdeg_c2gsk3b)
5. reaction_5: (nothing) => @cyto::p21(b)
   modifier: @nuc::e2f(b)
   rate = cell * Function_for_reaction_5_0(S14, cell, ks_p21e2f, ks_p21p53, tfp21)
6. reaction_6: @nuc::C2E(T160~U,b!1).p21(b!1) => @nuc::p21(b) + @nuc::C2E(T160~U,b)
   modifier: @nuc::C2E(T160~U,b!1).p21(b!1)
   rate = Nucleus * Function_for_reaction_6_0(S3, cell, kd_p21c2)
7. reaction_7: @nuc::C2E(T160~U,b!1).p21(b!1) => @nuc::C2E(T160~U,b)
   modifiers: @nuc::C2E(T160~P,b), @nuc::e2f(b), @nuc::C2E(T160~U,b!1).p21(b!1)
   rate = Nucleus * Function_for_reaction_7_0(S14, S18, S3, cell, erk, kdeg_p21c2skp2, kdeg_p21erkskp2, kdeg_p21skp2)
8. reaction_8: (nothing) => @nuc::rb(S788~U,S800~U,b)
   modifier: @nuc::e2f(b) (raises the rate)
   rate = Nucleus * Function_for_reaction_8_0(S14, cell, ks_rb, ks_rbe2f)
9. reaction_9: @nuc::rb(S788~U,S800~U,b) => (nothing)
   modifier: @nuc::rb(S788~U,S800~U,b)
   rate = Nucleus * Function_for_reaction_9_0(S1, cell, kdeg_rbfree)
10. reaction_10: @nuc::e2f(b!1).rb(S788~U,S800~U,b!1) => @nuc::e2f(b)
   modifier: @nuc::e2f(b!1).rb(S788~U,S800~U,b!1)
   rate = Nucleus * Function_for_reaction_10_0(S2, cell, kdeg_rbbound)
11. reaction_11: @nuc::rb(S788~U,S800~U,b) => (nothing)
   modifiers: @nuc::p21(b) (raises the rate), @nuc::rb(S788~U,S800~U,b)
   rate = Nucleus * Function_for_reaction_11_0(S1, S11, cell, kdeg_rbp21)
12. reaction_12: @nuc::e2f(b!1).rb(S788~U,S800~U,b!1) => @nuc::e2f(b)
   modifiers: @nuc::p21(b) (raises the rate), @nuc::e2f(b!1).rb(S788~U,S800~U,b!1)
   rate = Nucleus * Function_for_reaction_12_0(S11, S2, cell, kdeg_rbp21)
13. reaction_13: (nothing) => @nuc::e2f(b)
   modifier: @nuc::e2f(b)
   rate = Nucleus * Function_for_reaction_13_0(S14, cell, ks_e2fe2f, ks_e2fmyc, tf)
14. reaction_14: @nuc::e2f(b!1).rb(S788~U,S800~U,b!1) => @nuc::rb(S788~U,S800~U,b)
   modifier: @nuc::e2f(b!1).rb(S788~U,S800~U,b!1)
   rate = Nucleus * Function_for_reaction_14_0(S2, cell, kdeg_e2fbound)
15. reaction_15: @nuc::e2f(b!1).rb(S788~U,S800~U,b!1) => @nuc::rb(S788~U,S800~U,b) + @nuc::e2f(b)
   modifier: @nuc::e2f(b!1).rb(S788~U,S800~U,b!1)
   rate = Nucleus * Function_for_reaction_15_0(S2, cell, kd_rbe2f)
16. reaction_16: @nuc::rb(S788~U,S800~U,b) => @nuc::rb(S788~P,S800~U,b)
   modifiers: @nuc::C4D1(b!1).p21(b!1), @nuc::rb(S788~U,S800~U,b)
   rate = Nucleus * Function_for_reaction_16_0(Km_prb, S1, S24, cell, kcatp_rbc4, nrb)
17. reaction_17: @nuc::e2f(b!1).rb(S788~U,S800~U,b!1) => @nuc::e2f(b!1).rb(S788~P,S800~U,b!1)
   modifiers: @nuc::C4D1(b!1).p21(b!1), @nuc::e2f(b!1).rb(S788~U,S800~U,b!1)
   rate = Nucleus * Function_for_reaction_17_0(Km_prb, S2, S24, cell, kcatp_rbc4, nrb)
18. reaction_18: @nuc::dnapre() => @nuc::dnapre1()
   modifiers: @nuc::C2E(T160~P,b) (raises the rate), @nuc::e2f(b) (raises the rate), @nuc::dnapre()
   rate = Nucleus * Function_for_reaction_18_0(S14, S18, S5, cell, k_dna)
19. reaction_19: @cyto::C4D1(b) => (nothing)
   modifier: @cyto::C4D1(b)
   rate = cell * Function_for_reaction_19_0(S10, cell, gsk3b, kdeg_c4, kdeg_c4gsk3b)
20. reaction_20: @nuc::C2E(T160~U,b) => (nothing)
   modifier: @nuc::C2E(T160~U,b)
   rate = Nucleus * Function_for_reaction_20_0(S13, cell, gsk3b, kdeg_c2, kdeg_c2gsk3b)
21. reaction_21: @nuc::C2E(T160~U,b) => @nuc::C2E(T160~P,b)
   modifier: @nuc::C2E(T160~U,b)
   rate = Nucleus * Function_for_reaction_21_0(S13, cell, kp_c2cak)
22. reaction_22: @cyto::C4D1(b) + @cyto::p21(b) => @cyto::C4D1(b!1).p21(b!1)
   modifiers: @cyto::C4D1(b), @cyto::p21(b)
   rate = cell * Function_for_reaction_22_0(S10, S12, cell, kb_p21c4)
23. reaction_23: @cyto::C2E(T160~U,b) + @cyto::p21(b) => @cyto::C2E(T160~U,b!1).p21(b!1)
   modifiers: @cyto::C2E(T160~U,b), @cyto::p21(b)
   rate = cell * Function_for_reaction_23_0(S12, S4, cell, kb_p21c2)
24. reaction_24: @nuc::p21(b) + @nuc::C2E(T160~U,b) => @nuc::C2E(T160~U,b!1).p21(b!1)
   modifiers: @nuc::p21(b), @nuc::C2E(T160~U,b)
   rate = Nucleus * Function_for_reaction_24_0(S11, S13, cell, kb_p21c2)
25. reaction_25: @cyto::p21(b) => @nuc::p21(b)
   modifier: @cyto::p21(b)
   rate = Function_for_reaction_25_0(S12, Vratio, cell, kimport)
26. reaction_26: @cyto::p21(b) => (nothing)
   modifier: @cyto::p21(b)
   rate = cell * Function_for_reaction_26_0(S12, Vratio, cell, kimport)
27. reaction_27: @nuc::p21(b) => (nothing)
   modifier: @nuc::p21(b)
   rate = Nucleus * Function_for_reaction_27_0(S11, cell, erk, gsk3b, kdeg_p21erk, kdeg_p21gsk3b)
28. reaction_28: @cyto::p21(b) => (nothing)
   modifier: @cyto::p21(b)
   rate = cell * Function_for_reaction_28_0(S12, cell, erk, gsk3b, kdeg_p21erk, kdeg_p21gsk3b)
29. reaction_29: @nuc::rb(S788~P,S800~U,b) => (nothing)
   modifier: @nuc::rb(S788~P,S800~U,b)
   rate = Nucleus * Function_for_reaction_29_0(S15, cell, kdeg_rbfree)
30. reaction_30: @nuc::e2f(b!1).rb(S788~P,S800~U,b!1) => @nuc::e2f(b)
   modifier: @nuc::e2f(b!1).rb(S788~P,S800~U,b!1)
   rate = Nucleus * Function_for_reaction_30_0(S16, cell, kdeg_rbbound)
31. reaction_31: @nuc::rb(S788~P,S800~U,b) => (nothing)
   modifiers: @nuc::p21(b) (raises the rate), @nuc::rb(S788~P,S800~U,b)
   rate = Nucleus * Function_for_reaction_31_0(S11, S15, cell, kdeg_rbp21)
32. reaction_32: @nuc::e2f(b!1).rb(S788~P,S800~U,b!1) => @nuc::e2f(b)
   modifiers: @nuc::p21(b) (raises the rate), @nuc::e2f(b!1).rb(S788~P,S800~U,b!1)
   rate = Nucleus * Function_for_reaction_32_0(S11, S16, cell, kdeg_rbp21)
33. reaction_33: @nuc::e2f(b) => (nothing)
   modifier: @nuc::e2f(b)
   rate = Nucleus * Function_for_reaction_33_0(S14, cell, kdeg_e2ffree)
34. reaction_34: @nuc::e2f(b!1).rb(S788~P,S800~U,b!1) => @nuc::rb(S788~P,S800~U,b)
   modifier: @nuc::e2f(b!1).rb(S788~P,S800~U,b!1)
   rate = Nucleus * Function_for_reaction_34_0(S16, cell, kdeg_e2fbound)
35. reaction_35: @nuc::rb(S788~U,S800~U,b) + @nuc::e2f(b) => @nuc::e2f(b!1).rb(S788~U,S800~U,b!1)
   modifiers: @nuc::rb(S788~U,S800~U,b), @nuc::e2f(b)
   rate = Nucleus * Function_for_reaction_35_0(S1, S14, cell, kb_rbe2f)
36. reaction_36: @nuc::e2f(b) + @nuc::rb(S788~P,S800~U,b) => @nuc::e2f(b!1).rb(S788~P,S800~U,b!1)
   modifiers: @nuc::e2f(b), @nuc::rb(S788~P,S800~U,b)
   rate = Nucleus * Function_for_reaction_36_0(S14, S15, cell, kb_rbpe2f)
37. reaction_37: @nuc::e2f(b!1).rb(S788~P,S800~U,b!1) => @nuc::e2f(b) + @nuc::rb(S788~P,S800~U,b)
   modifier: @nuc::e2f(b!1).rb(S788~P,S800~U,b!1)
   rate = Nucleus * Function_for_reaction_37_0(S16, cell, kd_rbpe2f)
38. reaction_38: @nuc::rb(S788~P,S800~U,b) => @nuc::rb(S788~P,S800~P,b)
   modifiers: @nuc::C2E(T160~P,b) (raises the rate), @nuc::rb(S788~P,S800~U,b)
   rate = Nucleus * Function_for_reaction_38_0(Km_prb, S15, S18, cell, kcatp_rbc2, nrb)
39. reaction_39: @nuc::e2f(b!1).rb(S788~P,S800~U,b!1) => @nuc::e2f(b) + @nuc::rb(S788~P,S800~P,b)
   modifiers: @nuc::C2E(T160~P,b) (raises the rate), @nuc::e2f(b!1).rb(S788~P,S800~U,b!1)
   rate = Nucleus * Function_for_reaction_39_0(Km_prb, S16, S18, cell, kcatp_rbc2, nrb)
40. reaction_40: @nuc::rb(S788~P,S800~U,b) => @nuc::rb(S788~U,S800~U,b)
   modifiers: @nuc::C2E(T160~P,b) (lowers the rate), @nuc::rb(S788~P,S800~U,b)
   rate = Nucleus * Function_for_reaction_40_0(Km_dprb, S15, S18, cell, kcatdp_rbc4, kinh_pp1, nrb)
41. reaction_41: @nuc::e2f(b!1).rb(S788~P,S800~U,b!1) => @nuc::e2f(b!1).rb(S788~U,S800~U,b!1)
   modifiers: @nuc::C2E(T160~P,b) (lowers the rate), @nuc::e2f(b!1).rb(S788~P,S800~U,b!1)
   rate = Nucleus * Function_for_reaction_41_0(Km_dprb, S16, S18, cell, kcatdp_rbc4, kinh_pp1, nrb)
42. reaction_42: @nuc::dnapre1() => @nuc::dnapre2()
   modifier: @nuc::dnapre1()
   rate = Nucleus * Function_for_reaction_42_0(S17, cell, k_delay)
43. reaction_43: @cyto::C4D1(b!1).p21(b!1) => @cyto::p21(b)
   modifier: @cyto::C4D1(b!1).p21(b!1)
   rate = cell * Function_for_reaction_43_0(S19, cell, gsk3b, kdeg_c4, kdeg_c4gsk3b)
44. reaction_44: @nuc::C2E(T160~P,b) => (nothing)
   modifier: @nuc::C2E(T160~P,b)
   rate = Nucleus * Function_for_reaction_44_0(S18, cell, gsk3b, kdeg_c2, kdeg_c2gsk3b)
45. reaction_45: @cyto::C2E(T160~U,b!1).p21(b!1) => @cyto::p21(b)
   modifier: @cyto::C2E(T160~U,b!1).p21(b!1)
   rate = cell * Function_for_reaction_45_0(S20, cell, gsk3b, kdeg_c2, kdeg_c2gsk3b)
46. reaction_46: @nuc::C2E(T160~P,b) => (nothing)
   modifier: @nuc::C2E(T160~P,b)
   rate = Nucleus * Function_for_reaction_46_0(S18, cell, gsk3b, kdeg_c2c2gsk3b)
47. reaction_47: @nuc::C2E(T160~P,b) => @nuc::C2E(T160~U,b)
   modifier: @nuc::C2E(T160~P,b)
   rate = Nucleus * Function_for_reaction_47_0(S18, cell, kdp_c2cak)
48. reaction_48: @cyto::C4D1(b!1).p21(b!1) => @cyto::C4D1(b) + @cyto::p21(b)
   modifier: @cyto::C4D1(b!1).p21(b!1)
   rate = cell * Function_for_reaction_48_0(S19, cell, kd_p21c4)
49. reaction_49: @nuc::p21(b) + @nuc::C2E(T160~P,b) => @nuc::C2E(T160~P,b!1).p21(b!1)
   modifiers: @nuc::p21(b), @nuc::C2E(T160~P,b)
   rate = Nucleus * Function_for_reaction_49_0(S11, S18, cell, kb_p21c2)
50. reaction_50: @cyto::C2E(T160~U,b!1).p21(b!1) => @cyto::C2E(T160~U,b) + @cyto::p21(b)
   modifier: @cyto::C2E(T160~U,b!1).p21(b!1)
   rate = cell * Function_for_reaction_50_0(S20, cell, kd_p21c2)
51. reaction_51: @cyto::C4D1(b!1).p21(b!1) => @nuc::C4D1(b!1).p21(b!1)
   modifier: @cyto::C4D1(b!1).p21(b!1)
   rate = Function_for_reaction_51_0(S19, Vratio, cell, kimport)
52. reaction_52: @cyto::C2E(T160~U,b!1).p21(b!1) => @nuc::C2E(T160~U,b!1).p21(b!1)
   modifier: @cyto::C2E(T160~U,b!1).p21(b!1)
   rate = Function_for_reaction_52_0(S20, Vratio, cell, kimport)
53. reaction_53: @cyto::C4D1(b!1).p21(b!1) => (nothing)
   modifier: @cyto::C4D1(b!1).p21(b!1)
   rate = cell * Function_for_reaction_53_0(S19, Vratio, cell, kimport)
54. reaction_54: @cyto::C2E(T160~U,b!1).p21(b!1) => (nothing)
   modifier: @cyto::C2E(T160~U,b!1).p21(b!1)
   rate = cell * Function_for_reaction_54_0(S20, Vratio, cell, kimport)
55. reaction_55: @nuc::rb(S788~P,S800~P,b) => (nothing)
   modifier: @nuc::rb(S788~P,S800~P,b)
   rate = Nucleus * Function_for_reaction_55_0(S21, cell, kdeg_rbfree)
56. reaction_56: @nuc::rb(S788~P,S800~P,b) => (nothing)
   modifiers: @nuc::p21(b) (raises the rate), @nuc::rb(S788~P,S800~P,b)
   rate = Nucleus * Function_for_reaction_56_0(S11, S21, cell, kdeg_rbp21)
57. reaction_57: @nuc::rb(S788~P,S800~P,b) => @nuc::rb(S788~P,S800~U,b)
   modifiers: @nuc::C2E(T160~P,b) (lowers the rate), @nuc::rb(S788~P,S800~P,b)
   rate = Nucleus * Function_for_reaction_57_0(Km_dprb, S18, S21, cell, kcatdp_rbc2, kinh_pp1, nrb)
58. reaction_58: @nuc::dnapre2() => @nuc::dnapre3()
   modifier: @nuc::dnapre2()
   rate = Nucleus * Function_for_reaction_58_0(S22, cell, k_delay)
59. reaction_59: @nuc::C4D1(b!1).p21(b!1) => (nothing)
   modifier: @nuc::C4D1(b!1).p21(b!1)
   rate = Nucleus * Function_for_reaction_59_0(S24, cell, kdeg_c4)
60. reaction_60: @nuc::C2E(T160~P,b!1).p21(b!1) => @nuc::p21(b)
   modifier: @nuc::C2E(T160~P,b!1).p21(b!1)
   rate = Nucleus * Function_for_reaction_60_0(S23, cell, gsk3b, kdeg_c2, kdeg_c2gsk3b)
61. reaction_61: @nuc::C4D1(b!1).p21(b!1) => @nuc::p21(b) + @nuc::C4D1(b)
   modifier: @nuc::C4D1(b!1).p21(b!1)
   rate = Nucleus * Function_for_reaction_61_0(S24, cell, kd_p21c4)
62. reaction_62: @nuc::C2E(T160~P,b!1).p21(b!1) => @nuc::p21(b) + @nuc::C2E(T160~P,b)
   modifier: @nuc::C2E(T160~P,b!1).p21(b!1)
   rate = Nucleus * Function_for_reaction_62_0(S23, cell, kd_p21c2)
63. reaction_63: @nuc::C2E(T160~P,b!1).p21(b!1) => @nuc::C2E(T160~P,b)
   modifiers: @nuc::C2E(T160~P,b), @nuc::e2f(b), @nuc::C2E(T160~P,b!1).p21(b!1)
   rate = Nucleus * Function_for_reaction_63_0(S14, S18, S23, cell, erk, kdeg_p21c2skp2, kdeg_p21erkskp2, kdeg_p21skp2)
64. reaction_64: @nuc::C4D1(b!1).p21(b!1) => @nuc::C4D1(b)
   modifiers: @nuc::C2E(T160~P,b), @nuc::e2f(b), @nuc::C4D1(b!1).p21(b!1)
   rate = Nucleus * Function_for_reaction_64_0(S14, S18, S24, cell, erk, kdeg_p21c2skp2, kdeg_p21erkskp2, kdeg_p21skp2)
65. reaction_65: @nuc::dnapre3() => @nuc::dnapre4()
   modifier: @nuc::dnapre3()
   rate = Nucleus * Function_for_reaction_65_0(S25, cell, k_delay)
66. reaction_66: @nuc::C4D1(b) => (nothing)
   modifier: @nuc::C4D1(b)
   rate = Nucleus * Function_for_reaction_66_0(S26, cell, gsk3b, kdeg_c4, kdeg_c4gsk3b)
67. reaction_67: @nuc::p21(b) + @nuc::C4D1(b) => @nuc::C4D1(b!1).p21(b!1)
   modifiers: @nuc::p21(b), @nuc::C4D1(b)
   rate = Nucleus * Function_for_reaction_67_0(S11, S26, cell, kb_p21c4)
68. reaction_68: @nuc::dnapre4() => @nuc::dnapre5()
   modifier: @nuc::dnapre4()
   rate = Nucleus * Function_for_reaction_68_0(S27, cell, k_delay)
69. reaction_69: @nuc::dnapre5() => (nothing)
   modifier: @nuc::dnapre5()
   rate = Nucleus * Function_for_reaction_69_0(S28, cell, k_delay)

Rules and equations
- ObsCDK2P21_obs = scale_Totp21CDK2 * (Vnuc * (S3 + S23) + Vcyto * S20) / (Vnuc + Vcyto)
- ObsTotE2F_obs = (scale_TotE2F + scale_TotRb) * Vnuc * (S2 + S14 + S16) / (Vnuc + Vcyto)
- hgf = {0 if time < -1; otherwise {0 if time < 24; otherwise 1}}
- inhp53 = {0 if time < -1; otherwise {0 if time < 0; otherwise 0}}
- inherk = {0 if time < -1; otherwise {0 if time < 0; otherwise 0}}
- inhakt = {0 if time < -1; otherwise {0 if time < 0; otherwise 0}}
- inhc4d1 = {0 if time < -1; otherwise {0 if time < 0; otherwise 0}}
- ObsTotCycECDK2_obs = scale_TotcycECDK2 * (Vnuc * (S3 + S13 + S18 + S23) + Vcyto * (S4 + S20)) / (Vnuc + Vcyto)
- ObsTotCDK2T160_obs = scale_TotCDK2T160 * Vnuc * (S18 + S23) / (Vnuc + Vcyto)
- ObsTotCycDCDK4_obs = scale_TotcycDCDK4 * (Vnuc * S24 + Vcyto * S19) / (Vnuc + Vcyto)
- ObsTotP21_obs = scale_Totp21 * (Vnuc * (S3 + S11 + S23 + S24) + Vcyto * (S12 + S19 + S20)) / (Vnuc + Vcyto)
- ObsTotRb_obs = scale_TotRb * Vnuc * (S1 + S2 + S15 + S16 + S21) / (Vnuc + Vcyto)
- ObsPhosRbS788_obs = scale_PhosRbS788 * Vnuc * (S15 + S16 + S21) / (Vnuc + Vcyto)
- ObsPhosRbS800_obs = scale_PhosRbS800 * Vnuc * S21 / (Vnuc + Vcyto)
- ObsDNAContent_obs = 2 - (S5 + S17 + S22 + S25 + S27 + S28)
- Vratio = Vnuc / Vcyto
- erk = (1 - inherk) * ((1 - aerk) * (perk^nerk + 1) * hgf^nerk / (hgf^nerk + perk^nerk) + aerk)
- akt = (1 - inhakt) * ((1 - aakt) * (pakt^nakt + 1) * hgf^nakt / (hgf^nakt + pakt^nakt) + aakt)
- gsk3b = 1 - akt
- tf = (1 - atf) * erk * (1 - gsk3b) + atf
- tfp21 = (1 - inhp53) * tf
- kp_c2cak = kdp_c2cak + kc2cak
- kd_p21c4 = Kd_p21c4 * kb_p21c4
- kd_p21c2 = Kd_p21c2 * kb_p21c2
- kimport = ki / (1 + kinh_p21akt * akt)
- kdeg_e2ffree = kdeg_e2fbound + kdege2fplus
- kdeg_rbfree = kdeg_rbbound + kdegrbplus
- kd_rbe2f = kb_rbe2f * Kd_rb_e2f
- kd_rbpe2f = kb_rbpe2f * Kd_rbp_e2f
- kcatp_rbc4 = kcatprbc4 * (1 - inhc4d1)

Functions
- Function_for_reaction_1_0(cell, ks_c4, tf) = ks_c4 * tf / cell
- Function_for_reaction_2_0(S14, S16, cell, ks_c2e2f, ks_c2myc, tf) = (ks_c2myc * tf + ks_c2e2f * (S14 + S16)) / cell
- Function_for_reaction_58_0(S22, cell, k_delay) = k_delay * S22 / cell
- Function_for_reaction_59_0(S24, cell, kdeg_c4) = kdeg_c4 * S24 / cell
- Function_for_reaction_3_0(S3, cell, gsk3b, kdeg_c2, kdeg_c2gsk3b) = (kdeg_c2 + kdeg_c2gsk3b * gsk3b) * S3 / cell
- Function_for_reaction_4_0(S4, cell, gsk3b, kdeg_c2, kdeg_c2gsk3b) = (kdeg_c2 + kdeg_c2gsk3b * gsk3b) * S4 / cell
- Function_for_reaction_5_0(S14, cell, ks_p21e2f, ks_p21p53, tfp21) = (ks_p21p53 + ks_p21e2f * S14) * tfp21 / cell
- Function_for_reaction_6_0(S3, cell, kd_p21c2) = kd_p21c2 * S3 / cell
- Function_for_reaction_7_0(S14, S18, S3, cell, erk, kdeg_p21c2skp2, kdeg_p21erkskp2, kdeg_p21skp2) = (kdeg_p21erkskp2 * erk + kdeg_p21c2skp2 * S18 + kdeg_p21skp2) * S14 * S3 / cell
- Function_for_reaction_8_0(S14, cell, ks_rb, ks_rbe2f) = (ks_rb + ks_rbe2f * S14) / cell
- Function_for_reaction_9_0(S1, cell, kdeg_rbfree) = kdeg_rbfree * S1 / cell
- Function_for_reaction_10_0(S2, cell, kdeg_rbbound) = kdeg_rbbound * S2 / cell
- Function_for_reaction_11_0(S1, S11, cell, kdeg_rbp21) = kdeg_rbp21 * S11 * S1 / cell
- Function_for_reaction_12_0(S11, S2, cell, kdeg_rbp21) = kdeg_rbp21 * S11 * S2 / cell
- Function_for_reaction_13_0(S14, cell, ks_e2fe2f, ks_e2fmyc, tf) = (ks_e2fe2f * S14 + ks_e2fmyc) * tf / cell
- Function_for_reaction_14_0(S2, cell, kdeg_e2fbound) = kdeg_e2fbound * S2 / cell
- Function_for_reaction_15_0(S2, cell, kd_rbe2f) = kd_rbe2f * S2 / cell
- Function_for_reaction_16_0(Km_prb, S1, S24, cell, kcatp_rbc4, nrb) = kcatp_rbc4 * S24 * S1^nrb / (Km_prb^nrb + S1^nrb) / cell
- Function_for_reaction_17_0(Km_prb, S2, S24, cell, kcatp_rbc4, nrb) = kcatp_rbc4 * S24 * S2^nrb / (Km_prb^nrb + S2^nrb) / cell
- Function_for_reaction_18_0(S14, S18, S5, cell, k_dna) = k_dna * S18 * S14 * S5 / cell
- Function_for_reaction_19_0(S10, cell, gsk3b, kdeg_c4, kdeg_c4gsk3b) = (kdeg_c4 + kdeg_c4gsk3b * gsk3b) * S10 / cell
- Function_for_reaction_20_0(S13, cell, gsk3b, kdeg_c2, kdeg_c2gsk3b) = (kdeg_c2 + kdeg_c2gsk3b * gsk3b) * S13 / cell
- Function_for_reaction_21_0(S13, cell, kp_c2cak) = kp_c2cak * S13 / cell
- Function_for_reaction_22_0(S10, S12, cell, kb_p21c4) = kb_p21c4 * S10 * S12 / cell
- Function_for_reaction_23_0(S12, S4, cell, kb_p21c2) = kb_p21c2 * S4 * S12 / cell
- Function_for_reaction_24_0(S11, S13, cell, kb_p21c2) = kb_p21c2 * S11 * S13 / cell
- Function_for_reaction_25_0(S12, Vratio, cell, kimport) = kimport / Vratio * S12 / cell
- Function_for_reaction_26_0(S12, Vratio, cell, kimport) = kimport * (1 - 1 / Vratio) * S12 / cell
- Function_for_reaction_27_0(S11, cell, erk, gsk3b, kdeg_p21erk, kdeg_p21gsk3b) = (kdeg_p21gsk3b * gsk3b + kdeg_p21erk * erk) * S11 / cell
- Function_for_reaction_28_0(S12, cell, erk, gsk3b, kdeg_p21erk, kdeg_p21gsk3b) = (kdeg_p21gsk3b * gsk3b + kdeg_p21erk * erk) * S12 / cell
- Function_for_reaction_29_0(S15, cell, kdeg_rbfree) = kdeg_rbfree * S15 / cell
- Function_for_reaction_30_0(S16, cell, kdeg_rbbound) = kdeg_rbbound * S16 / cell
- Function_for_reaction_31_0(S11, S15, cell, kdeg_rbp21) = kdeg_rbp21 * S11 * S15 / cell
- Function_for_reaction_32_0(S11, S16, cell, kdeg_rbp21) = kdeg_rbp21 * S11 * S16 / cell
- Function_for_reaction_33_0(S14, cell, kdeg_e2ffree) = kdeg_e2ffree * S14 / cell
- Function_for_reaction_34_0(S16, cell, kdeg_e2fbound) = kdeg_e2fbound * S16 / cell
- Function_for_reaction_35_0(S1, S14, cell, kb_rbe2f) = kb_rbe2f * S1 * S14 / cell
- Function_for_reaction_36_0(S14, S15, cell, kb_rbpe2f) = kb_rbpe2f * S14 * S15 / cell
- Function_for_reaction_37_0(S16, cell, kd_rbpe2f) = kd_rbpe2f * S16 / cell
- Function_for_reaction_38_0(Km_prb, S15, S18, cell, kcatp_rbc2, nrb) = kcatp_rbc2 * S18 * S15^nrb / (Km_prb^nrb + S15^nrb) / cell
- Function_for_reaction_39_0(Km_prb, S16, S18, cell, kcatp_rbc2, nrb) = kcatp_rbc2 * S18 * S16^nrb / (Km_prb^nrb + S16^nrb) / cell
- Function_for_reaction_40_0(Km_dprb, S15, S18, cell, kcatdp_rbc4, kinh_pp1, nrb) = kcatdp_rbc4 * S15^nrb / (Km_dprb^nrb + S15^nrb) * 1 / (1 + kinh_pp1 * S18) / cell
- Function_for_reaction_41_0(Km_dprb, S16, S18, cell, kcatdp_rbc4, kinh_pp1, nrb) = kcatdp_rbc4 * S16^nrb / (Km_dprb^nrb + S16^nrb) * 1 / (1 + kinh_pp1 * S18) / cell
- Function_for_reaction_42_0(S17, cell, k_delay) = k_delay * S17 / cell
- Function_for_reaction_43_0(S19, cell, gsk3b, kdeg_c4, kdeg_c4gsk3b) = (kdeg_c4 + kdeg_c4gsk3b * gsk3b) * S19 / cell
- Function_for_reaction_44_0(S18, cell, gsk3b, kdeg_c2, kdeg_c2gsk3b) = (kdeg_c2 + kdeg_c2gsk3b * gsk3b) * S18 / cell
- Function_for_reaction_45_0(S20, cell, gsk3b, kdeg_c2, kdeg_c2gsk3b) = (kdeg_c2 + kdeg_c2gsk3b * gsk3b) * S20 / cell
- Function_for_reaction_46_0(S18, cell, gsk3b, kdeg_c2c2gsk3b) = kdeg_c2c2gsk3b * gsk3b * S18 / cell
- Function_for_reaction_47_0(S18, cell, kdp_c2cak) = kdp_c2cak * S18 / cell
- Function_for_reaction_48_0(S19, cell, kd_p21c4) = kd_p21c4 * S19 / cell
- Function_for_reaction_49_0(S11, S18, cell, kb_p21c2) = kb_p21c2 * S11 * S18 / cell
- Function_for_reaction_50_0(S20, cell, kd_p21c2) = kd_p21c2 * S20 / cell
- Function_for_reaction_51_0(S19, Vratio, cell, kimport) = kimport / Vratio * S19 / cell
- Function_for_reaction_52_0(S20, Vratio, cell, kimport) = kimport / Vratio * S20 / cell
- Function_for_reaction_53_0(S19, Vratio, cell, kimport) = kimport * (1 - 1 / Vratio) * S19 / cell
- Function_for_reaction_54_0(S20, Vratio, cell, kimport) = kimport * (1 - 1 / Vratio) * S20 / cell
- Function_for_reaction_55_0(S21, cell, kdeg_rbfree) = kdeg_rbfree * S21 / cell
- Function_for_reaction_56_0(S11, S21, cell, kdeg_rbp21) = kdeg_rbp21 * S11 * S21 / cell
- Function_for_reaction_57_0(Km_dprb, S18, S21, cell, kcatdp_rbc2, kinh_pp1, nrb) = kcatdp_rbc2 * S21^nrb / (Km_dprb^nrb + S21^nrb) * 1 / (1 + kinh_pp1 * S18) / cell
- Function_for_reaction_60_0(S23, cell, gsk3b, kdeg_c2, kdeg_c2gsk3b) = (kdeg_c2 + kdeg_c2gsk3b * gsk3b) * S23 / cell
- Function_for_reaction_61_0(S24, cell, kd_p21c4) = kd_p21c4 * S24 / cell
- Function_for_reaction_62_0(S23, cell, kd_p21c2) = kd_p21c2 * S23 / cell
- Function_for_reaction_63_0(S14, S18, S23, cell, erk, kdeg_p21c2skp2, kdeg_p21erkskp2, kdeg_p21skp2) = (kdeg_p21erkskp2 * erk + kdeg_p21c2skp2 * S18 + kdeg_p21skp2) * S14 * S23 / cell
- Function_for_reaction_64_0(S14, S18, S24, cell, erk, kdeg_p21c2skp2, kdeg_p21erkskp2, kdeg_p21skp2) = (kdeg_p21erkskp2 * erk + kdeg_p21c2skp2 * S18 + kdeg_p21skp2) * S14 * S24 / cell
- Function_for_reaction_65_0(S25, cell, k_delay) = k_delay * S25 / cell
- Function_for_reaction_66_0(S26, cell, gsk3b, kdeg_c4, kdeg_c4gsk3b) = (kdeg_c4 + kdeg_c4gsk3b * gsk3b) * S26 / cell
- Function_for_reaction_67_0(S11, S26, cell, kb_p21c4) = kb_p21c4 * S11 * S26 / cell
- Function_for_reaction_68_0(S27, cell, k_delay) = k_delay * S27 / cell
- Function_for_reaction_69_0(S28, cell, k_delay) = k_delay * S28 / cell

Parameters
Vnuc = 0.25; Vcyto = 12.67; perk = 0.00857314; nerk = 1.14663; pakt = 0.0348; nakt = 1.0957; aerk = 0.16; aakt = 0.53; atf = 0.601288; ks_c4 = 14298.7; kdeg_c4 = 1.01433; kdeg_c4gsk3b = 0.107637
ks_c2myc = 0.157512; ks_c2e2f = 2.19945; kdeg_c2c2gsk3b = 5.58836; kdeg_c2gsk3b = 1.5509e-05; kdeg_c2 = 0.225747; kdp_c2cak = 101.282; kc2cak = 0.316993; ks_p21p53 = 3.84136e-06; ks_p21e2f = 0.811617; kdeg_p21erkskp2 = 0.000282976; kdeg_p21c2skp2 = 0.040108; kdeg_p21skp2 = 0.750575
kdeg_p21gsk3b = 0.00464011; kdeg_p21erk = 0.736489; Kd_p21c4 = 99.9965; kb_p21c4 = 14.3083; Kd_p21c2 = 0.0100024; kb_p21c2 = 997.938; ki = 0.0918327; kinh_p21akt = 0.439663; ks_e2fe2f = 0.459602; ks_e2fmyc = 2.49175e-06; kdege2fplus = 4.18153e-05; kdeg_e2fbound = 0.0999954
ks_rb = 72.5245; ks_rbe2f = 20.013; kdeg_rbp21 = 0.863571; kdeg_rbbound = 0.0889964; kdegrbplus = 0.257763; kb_rbe2f = 229.976; Kd_rb_e2f = 50.0025; kb_rbpe2f = 182.218; Kd_rbp_e2f = 481.485; kcatprbc4 = 2797.82; kcatp_rbc2 = 7.14231e+06; kcatdp_rbc2 = 0.00313842
kcatdp_rbc4 = 2892.02; kinh_pp1 = 16634.9; Km_dprb = 0.118988; Km_prb = 2.03459; nrb = 3; k_dna = 0.00949791; k_delay = 23.6659; scale_TotcycDCDK4 = 0.5651; scale_TotcycECDK2 = 0.1889; scale_Totp21CDK2 = 0.339791; scale_TotCDK2T160 = 2.7284; scale_TotRb = 0.2605
scale_PhosRbS788 = 0.673907; scale_PhosRbS800 = 0.823775; scale_Totp21 = 0.1728; scale_TotE2F = 28.7418